Mir680-3 (MGI:MGI:3629889)
GO-CAM causal activity model. Organism: Mus musculus.

Annotated activities:
- Mir680-3 acts causally upstream of or within response to muscle activity [genetic interaction: PMID 20086200]
- Mir680-3 acts causally upstream of or within cellular response to leukemia inhibitory factor [expression pattern: PMID 20439489]